A KEGG ortholog group

Functional classification
KEGG Orthology (KO) > Not Included in Pathway or Brite > Unclassified: metabolism > Enzymes with EC numbers

The ortholog described above: 1-deoxyxylulose-5-phosphate synthase
KEGG ortholog K23107
Symbol: yajO
EC: 1.1.-.-

Genes in model organisms
Escherichia coli K-12 MG1655: yajO
Pseudomonas aeruginosa PAO1: PA1739

Cross-references
COG: COG0667
TC: 8.A.5.1.6

References
Kirby J et al. Enhancing Terpene yield from sugars via novel routes to 1-deoxy-d-xylulose 5-phosphate. Appl Environ Microbiol 81:130-8 (2015) PMID:25326299
